MNXR182712: R_O4_succinyl_L_homoserine_hydrogen_sulfide_S__3_amino_3_carboxypropyl_transferase;_O_succinyl_L_homoserine_succinate_lyase__adding_hydrogen_sulfide_

Reaction: L-homocysteine + succinate = sulfanediyl group + O-succinyl-L-homoserine
Not balanced or not checked.
Compounds:
- L-homocysteine (MNXM123; chebi:58199), C4H9NO2S, charge 0, SMILES [NH3+][C@@H](CCS)C(=O)[O-]
- succinate (MNXM25; chebi:30031), C4H4O4, charge -2, SMILES O=C([O-])CCC(=O)[O-]
- sulfanediyl group (MNXM740690; chebi:29830), S*2, charge 0, SMILES [*]S[*]
- O-succinyl-L-homoserine (MNXM820; chebi:57661), C8H12NO6, charge -1, SMILES [NH3+][C@@H](CCOC(=O)CCC(=O)[O-])C(=O)[O-]

The same reaction in each source database:
- ModelSEED rxn39103 (R_O4_succinyl_L_homoserine_hydrogen_sulfide_S__3_amino_3_carboxypropyl_transferase;_O_succinyl_L_homoserine_succinate_lyase__adding_hydrogen_sulfide_; R_O4_succinyl_L_homoserine_hydrogen_sulfide_S_3_amino_3_carboxypropyl_transferase;_O_succinyl_L_homoserine_succinate_lyase__adding_hydrogen_sulfide_; R_R01288_c): O-Succinyl-L-homoserine + Thioether = Succinate + Homocysteine
